Curated chemical-gene interactions, Comparative Toxicogenomics Database
Organism: Homo sapiens

Interactions in context:
- the compound binds to and results in decreased activity of AR protein (PMID 17606915)

Compound: acetophenazine (MeSH C100162)
